Antimony Potassium Tartrate
Homo sapiens, Comparative Toxicogenomics Database, MeSH D000966

Antimony Potassium Tartrate results in decreased expression of mRNA:
- A2M, ACP2, ACSL1, AKR1B1, ALDH6A1, ATP2B1, AZGP1, CFB, CLGN, CLPTM1, F5, FDFT1, FDPS, GHITM, HSD17B2, HSD17B7, IFRD1, ITIH3, LIPA, LSS, MAN1A2, MGAT2, MT1X, NDRG2, NFKBIA, NR0B2, OS9, PDIA4, PGC, PSPH, SCD, SEPHS2, SERPINB1, SERPINC1, SQLE, SRSF1, SRSF5, ST6GALNAC4, TARDBP, TNFSF10, TOB1, TSPAN7 (PMID 17547211)
- CALML5, CST2, DSC1, FABP5, FLG, IVL, KRT10, KRTDAP, LRIG1, RPTN, RYR1, S100A12, S100A2, S100A7, S100A8, S100A9, SPRR1A, SPRR1B, SPRR3 (PMID 28713220)
- DUOX1, DUOXA1 (PMID 29031483)

Antimony Potassium Tartrate results in increased expression of mRNA:
- ADM, CCNB2, CDKN1A, CDKN3, CKS2, DAZAP1, DCP1A, DUSP1, FOSL1, GCNT3, GLA, GTPBP6, H4C3, HMGA1, HMOX1, IER2, ING3, ITGB3BP, KLF6, MAFF, MCM2, PPIH, PTTG1, RBPMS, RFC2, RNASEH2A, SIK1, SNRPA, TNFAIP3, TUFT1, TXNRD1, TYMS, UBE2C, ZWINT (PMID 17547211)
- AKR1B1, AKR1B10, AKR1C3, ALDOA, ALDOC, FTH1, FTL, G6PD, GAPDH, GCLC, GCLM, ME1, MT1E, MT1X, MT2A, NQO1, NQO2, PFK, PGM1, PGM3, A4GALT, SRXN1, TPI1, UGT1A6 (PMID 28713220)
- KLK3, NKX3-1 (PMID 29462692)

Antimony Potassium Tartrate results in increased expression of protein:
- AKR1C2, AKR1C3, FTH1, G6PD, GCLC, HMOX1, NQO1, PGD (PMID 28713220)
- KLK3, NKX3-1 (PMID 29462692)

Antimony Potassium Tartrate results in decreased expression of protein:
- DST, IVL, KRT10, RNH1, S100A8, S100A9, SPRR1A, SPRR1B, SPRR3 (PMID 28713220)

Antimony Potassium Tartrate affects the localization of protein:
- PML, SUMO1 (PMID 9834237)

Antimony Potassium Tartrate results in increased degradation of protein mutant form:
- PML, RARA (PMID 9834237)

Antimony Potassium Tartrate results in increased phosphorylation of protein:
- AR (PMID 29462692)

Interactions in context:
- ABCC1 protein affects the susceptibility to Antimony Potassium Tartrate (PMID 12731862)
- ABCC1 protein results in decreased susceptibility to Antimony Potassium Tartrate (PMID 10025956, 11278867)
- ABCC1 protein results in increased secretion of Antimony Potassium Tartrate (PMID 10025956, 12018890)
- Glutathione affects the reaction [ABCC1 protein results in increased secretion of Antimony Potassium Tartrate] (PMID 12018890)
- [MYCN protein affects the expression of ABCC1 mRNA] which affects the susceptibility to Antimony Potassium Tartrate (PMID 10348353)
- verlukast inhibits the reaction [ABCC1 protein results in decreased susceptibility to Antimony Potassium Tartrate] (PMID 10025956)
- verlukast inhibits the reaction [ABCC1 protein results in increased secretion of Antimony Potassium Tartrate] (PMID 10025956)
- [Antimony Potassium Tartrate results in increased abundance of antimonite] which results in increased expression of ABCC2 mRNA (PMID 32076005)
- [Antimony Potassium Tartrate results in increased abundance of antimonite] which results in increased expression of ABCC3 mRNA (PMID 32076005)
- [Antimony Potassium Tartrate results in increased abundance of antimonite] which results in increased expression of AKR1B10 mRNA (PMID 32076005)
- [Antimony Potassium Tartrate results in increased abundance of antimonite] which results in increased expression of AKR1C3 mRNA (PMID 32076005)
- [Antimony Potassium Tartrate results in increased abundance of antimonite] which results in increased expression of ALDH3A2 mRNA (PMID 32076005)
- [Antimony Potassium Tartrate results in increased abundance of antimonite] which results in decreased expression of ALDH3B2 mRNA (PMID 32076005)
- [Antimony Potassium Tartrate results in increased abundance of antimonite] which results in decreased expression of BARX2 mRNA (PMID 32076005)
- BECN1 protein affects the reaction [[Antimony Potassium Tartrate results in increased abundance of Antimony] which results in decreased expression of FTH1 protein] (PMID 39954839)
- BECN1 protein affects the reaction [[Antimony Potassium Tartrate results in increased abundance of Antimony] which results in decreased expression of FTL protein] (PMID 39954839)
- Antimony Potassium Tartrate inhibits the reaction [BMP6 protein results in increased expression of DUSP12 mRNA] (PMID 28713220)
- Antimony Potassium Tartrate inhibits the reaction [BMP6 protein results in increased expression of DUSP2 mRNA] (PMID 28713220)
- [Antimony Potassium Tartrate results in increased abundance of antimonite] which results in decreased expression of BTF3 mRNA (PMID 32076005)
- [Antimony Potassium Tartrate results in increased abundance of antimonite] which results in decreased expression of BTG2 mRNA (PMID 32076005)
- [Antimony Potassium Tartrate results in increased abundance of antimonite] which results in increased expression of CALR mRNA (PMID 32076005)
- [Antimony Potassium Tartrate results in increased abundance of antimonite] which results in increased expression of CBR1 mRNA (PMID 32076005)
- [Antimony Potassium Tartrate results in increased abundance of antimonite] which results in decreased expression of CDKN2B mRNA (PMID 32076005)
- [Antimony Potassium Tartrate results in increased abundance of antimonite] which results in decreased expression of CEBPA mRNA (PMID 32076005)
- [Antimony Potassium Tartrate results in increased abundance of antimonite] which results in increased expression of CNBP mRNA (PMID 32076005)
- [Antimony Potassium Tartrate results in increased abundance of antimonite] which results in decreased expression of CYP1B1 mRNA (PMID 32076005)
- [Antimony Potassium Tartrate results in increased abundance of antimonite] which results in decreased expression of DHRS9 mRNA (PMID 32076005)
- [Antimony Potassium Tartrate results in increased abundance of antimonite] which results in decreased expression of DNAJB1 mRNA (PMID 32076005)
- [Antimony Potassium Tartrate results in increased abundance of antimonite] which results in increased expression of DNAJB4 mRNA (PMID 32076005)
- [Antimony Potassium Tartrate results in increased abundance of antimonite] which results in decreased expression of DSC1 mRNA (PMID 32076005)
- U 0126 inhibits the reaction [[Antimony Potassium Tartrate results in increased abundance of antimonite] which results in decreased expression of DSC1 mRNA] (PMID 32076005)
- 2-tert-butyl-9-fluoro-3,6-dihydro-7H-benz(h)imidazo(4,5-f)isoquinoline-7-one promotes the reaction [[Antimony Potassium Tartrate results in increased abundance of antimonite] which results in decreased expression of DSG1 mRNA] (PMID 32076005)
- [Antimony Potassium Tartrate results in increased abundance of antimonite] which results in decreased expression of DSG1 mRNA (PMID 32076005)
- Hydrocortisone inhibits the reaction [[Antimony Potassium Tartrate results in increased abundance of antimonite] which results in decreased expression of DSG1 mRNA] (PMID 32076005)
- U 0126 inhibits the reaction [[Antimony Potassium Tartrate results in increased abundance of antimonite] which results in decreased expression of DSG1 mRNA] (PMID 32076005)
- Antimony Potassium Tartrate inhibits the reaction [IL4 protein results in increased expression of DUOX1 mRNA] (PMID 29031483)
- [Antimony Potassium Tartrate results in increased abundance of antimonite] which results in decreased expression of EGR3 mRNA (PMID 32076005)
- [Antimony Potassium Tartrate results in increased abundance of antimonite] which results in decreased expression of EHF mRNA (PMID 32076005)
- [Antimony Potassium Tartrate results in increased abundance of antimonite] which results in decreased expression of ELF3 mRNA (PMID 32076005)
- [Antimony Potassium Tartrate results in increased abundance of antimonite] which results in decreased expression of EPHA1 protein (PMID 32076005)
- [Antimony Potassium Tartrate results in increased abundance of antimonite] which results in decreased expression of EPHA2 protein (PMID 32076005)
- [Antimony Potassium Tartrate results in increased abundance of antimonite] which results in increased expression of EPHX1 mRNA (PMID 32076005)
- [Antimony Potassium Tartrate results in increased abundance of antimonite] which results in decreased expression of FGFR3 mRNA (PMID 32076005)
- 2-tert-butyl-9-fluoro-3,6-dihydro-7H-benz(h)imidazo(4,5-f)isoquinoline-7-one promotes the reaction [[Antimony Potassium Tartrate results in increased abundance of antimonite] which results in decreased expression of FLG mRNA] (PMID 32076005)
- [Antimony Potassium Tartrate results in increased abundance of antimonite] which results in decreased expression of FLG mRNA (PMID 32076005)
- Hydrocortisone inhibits the reaction [[Antimony Potassium Tartrate results in increased abundance of antimonite] which results in decreased expression of FLG mRNA] (PMID 32076005)
- U 0126 inhibits the reaction [[Antimony Potassium Tartrate results in increased abundance of antimonite] which results in decreased expression of FLG mRNA] (PMID 32076005)
- [Antimony Potassium Tartrate results in increased abundance of antimonite] which results in decreased expression of FOS mRNA (PMID 32076005)
- [Antimony Potassium Tartrate results in increased abundance of antimonite] which results in decreased expression of FOXQ1 mRNA (PMID 32076005)
- [Antimony Potassium Tartrate results in increased abundance of antimonite] which results in increased expression of FTH1 mRNA (PMID 32076005)
- [Antimony Potassium Tartrate results in increased abundance of Antimony] promotes the reaction [Cycloheximide results in decreased expression of FTH1 protein] (PMID 39954839)
- [Antimony Potassium Tartrate results in increased abundance of Antimony] which results in decreased expression of FTH1 mRNA (PMID 39954839)
- [Antimony Potassium Tartrate results in increased abundance of Antimony] which results in decreased expression of FTH1 protein (PMID 39954839)
- Chloroquine inhibits the reaction [[Antimony Potassium Tartrate results in increased abundance of Antimony] which results in decreased expression of FTH1 protein] (PMID 39954839)
- FTH1 protein inhibits the reaction [[Antimony Potassium Tartrate results in increased abundance of Antimony] which results in decreased expression of GPX4 protein] (PMID 39954839)
- NCOA4 protein affects the reaction [[Antimony Potassium Tartrate results in increased abundance of Antimony] which results in decreased expression of FTH1 protein] (PMID 39954839)
- [Antimony Potassium Tartrate results in increased abundance of antimonite] which results in increased expression of FTL mRNA (PMID 32076005)
- [Antimony Potassium Tartrate results in increased abundance of Antimony] promotes the reaction [Cycloheximide results in decreased expression of FTL protein] (PMID 39954839)
- [Antimony Potassium Tartrate results in increased abundance of Antimony] which results in decreased expression of FTL mRNA (PMID 39954839)
- [Antimony Potassium Tartrate results in increased abundance of Antimony] which results in decreased expression of FTL protein (PMID 39954839)
- Chloroquine inhibits the reaction [[Antimony Potassium Tartrate results in increased abundance of Antimony] which results in decreased expression of FTL protein] (PMID 39954839)
- NCOA4 protein affects the reaction [[Antimony Potassium Tartrate results in increased abundance of Antimony] which results in decreased expression of FTL protein] (PMID 39954839)
- [Antimony Potassium Tartrate results in increased abundance of antimonite] which results in increased expression of GCLC mRNA (PMID 32076005)
- [Antimony Potassium Tartrate results in increased abundance of antimonite] which results in increased expression of GCLM mRNA (PMID 32076005)
- [Antimony Potassium Tartrate results in increased abundance of antimonite] which results in increased expression of GGT1 mRNA (PMID 32076005)
- [Antimony Potassium Tartrate results in increased abundance of antimonite] which results in increased expression of GLRX mRNA (PMID 32076005)
- [Antimony Potassium Tartrate results in increased abundance of antimonite] which results in increased expression of GPX2 mRNA (PMID 32076005)
- [Antimony Potassium Tartrate results in increased abundance of Antimony] which results in decreased expression of GPX4 protein (PMID 39954839)
- Deferoxamine inhibits the reaction [[Antimony Potassium Tartrate results in increased abundance of Antimony] which results in decreased expression of GPX4 protein] (PMID 39954839)
- ferrostatin-1 inhibits the reaction [[Antimony Potassium Tartrate results in increased abundance of Antimony] which results in decreased expression of GPX4 protein] (PMID 39954839)
- [Antimony Potassium Tartrate results in increased abundance of antimonite] which results in decreased expression of GRHL1 mRNA (PMID 32076005)
- [Antimony Potassium Tartrate results in increased abundance of antimonite] which results in increased expression of GSTO1 mRNA (PMID 32076005)
- [Antimony Potassium Tartrate results in increased abundance of antimonite] which results in increased expression of HLTF mRNA (PMID 32076005)
- [Antimony Potassium Tartrate results in increased abundance of antimonite] which results in increased expression of HMOX1 mRNA (PMID 32076005)
- [Antimony Potassium Tartrate results in increased abundance of antimonite] which results in decreased expression of HOPX mRNA (PMID 32076005)
- [Antimony Potassium Tartrate results in increased abundance of antimonite] which results in increased expression of HSPA1A mRNA (PMID 32076005)
- [Antimony Potassium Tartrate results in increased abundance of antimonite] which results in increased expression of HSPA8 mRNA (PMID 32076005)
- [Antimony Potassium Tartrate results in increased abundance of antimonite] which results in increased expression of HSPB8 mRNA (PMID 32076005)
- [Antimony Potassium Tartrate results in increased abundance of antimonite] which results in increased expression of HTATIP2 mRNA (PMID 32076005)
- [Antimony Potassium Tartrate results in increased abundance of antimonite] which results in decreased expression of ID1 mRNA (PMID 32076005)
- [Antimony Potassium Tartrate results in increased abundance of antimonite] which results in decreased expression of IKZF2 mRNA (PMID 32076005)
- [Antimony Potassium Tartrate results in increased abundance of antimonite] which results in decreased expression of IL1RN mRNA (PMID 32076005)
- [Antimony Potassium Tartrate results in increased abundance of antimonite] which results in decreased expression of IVL mRNA (PMID 32076005)
- [Antimony Potassium Tartrate results in increased abundance of antimonite] which results in decreased expression of KLF5 mRNA (PMID 32076005)
- bicalutamide inhibits the reaction [Antimony Potassium Tartrate results in increased expression of KLK3 mRNA] (PMID 29462692)
- 2-tert-butyl-9-fluoro-3,6-dihydro-7H-benz(h)imidazo(4,5-f)isoquinoline-7-one promotes the reaction [[Antimony Potassium Tartrate results in increased abundance of antimonite] which results in decreased expression of KRT1 mRNA] (PMID 32076005)
- [Antimony Potassium Tartrate results in increased abundance of antimonite] which results in decreased expression of KRT1 mRNA (PMID 32076005)
- Hydrocortisone inhibits the reaction [[Antimony Potassium Tartrate results in increased abundance of antimonite] which results in decreased expression of KRT1 mRNA] (PMID 32076005)
- U 0126 inhibits the reaction [[Antimony Potassium Tartrate results in increased abundance of antimonite] which results in decreased expression of KRT1 mRNA] (PMID 32076005)
- 2-tert-butyl-9-fluoro-3,6-dihydro-7H-benz(h)imidazo(4,5-f)isoquinoline-7-one promotes the reaction [[Antimony Potassium Tartrate results in increased abundance of antimonite] which results in decreased expression of KRT10 mRNA] (PMID 32076005)
- [Antimony Potassium Tartrate results in increased abundance of antimonite] which results in decreased expression of KRT10 mRNA (PMID 32076005)
- Hydrocortisone inhibits the reaction [[Antimony Potassium Tartrate results in increased abundance of antimonite] which results in decreased expression of KRT10 mRNA] (PMID 32076005)
- U 0126 inhibits the reaction [[Antimony Potassium Tartrate results in increased abundance of antimonite] which results in decreased expression of KRT10 mRNA] (PMID 32076005)
- [Antimony Potassium Tartrate results in increased abundance of antimonite] which results in decreased expression of LORICRIN mRNA (PMID 32076005)
- [Antimony Potassium Tartrate results in increased abundance of antimonite] which results in decreased expression of MAOA mRNA (PMID 32076005)
- [Antimony Potassium Tartrate results in increased abundance of Antimony] which results in increased lipidation of MAP1LC3B protein (PMID 39954839)
- Chloroquine promotes the reaction [[Antimony Potassium Tartrate results in increased abundance of Antimony] which results in increased lipidation of MAP1LC3B protein] (PMID 39954839)
- [Antimony Potassium Tartrate results in increased abundance of antimonite] which results in increased expression of MAP2K1 mRNA (PMID 32076005)
- [Antimony Potassium Tartrate results in increased abundance of antimonite] which results in increased phosphorylation of MAPK1 protein (PMID 32076005)
- [Antimony Potassium Tartrate results in increased abundance of antimonite] which results in increased phosphorylation of MAPK3 protein (PMID 32076005)
- [Antimony Potassium Tartrate results in increased abundance of antimonite] which results in increased expression of MGST1 mRNA (PMID 32076005)
- MYCN protein results in decreased susceptibility to Antimony Potassium Tartrate (PMID 10348353)
- [Antimony Potassium Tartrate results in increased abundance of Antimony] which results in increased expression of NCOA4 protein (PMID 39954839)
- [Antimony Potassium Tartrate results in increased abundance of antimonite] which results in increased expression of NFKB2 mRNA (PMID 32076005)
- bicalutamide inhibits the reaction [Antimony Potassium Tartrate results in increased expression of NKX3-1 mRNA] (PMID 29462692)
- [Antimony Potassium Tartrate results in increased abundance of antimonite] which results in increased expression of NQO1 mRNA (PMID 32076005)
- [Antimony Potassium Tartrate results in increased abundance of antimonite] inhibits the reaction [OSM protein results in increased phosphorylation of STAT1 protein] (PMID 32076005)
- [Antimony Potassium Tartrate results in increased abundance of antimonite] which results in decreased expression of PBX1 mRNA (PMID 32076005)
- [Antimony Potassium Tartrate results in increased abundance of antimonite] which results in decreased expression of PIK3R1 mRNA (PMID 32076005)
- [Antimony Potassium Tartrate results in increased abundance of antimonite] which results in decreased expression of PIK3R2 mRNA (PMID 32076005)
- [Antimony Potassium Tartrate results in increased abundance of antimonite] which results in increased expression of PIR mRNA (PMID 32076005)
- [Antimony Potassium Tartrate results in increased abundance of antimonite] which results in decreased expression of PITX1 mRNA (PMID 32076005)
- Antimony Potassium Tartrate promotes the reaction [SUMO1 protein binds to PML protein] (PMID 9834237)
- [Antimony Potassium Tartrate results in increased abundance of antimonite] which results in decreased expression of POLR2J2 mRNA (PMID 32076005)
- [Antimony Potassium Tartrate results in increased abundance of antimonite] which results in increased expression of PRDX1 mRNA (PMID 32076005)
- [Antimony Potassium Tartrate results in increased abundance of Antimony] which results in increased expression of PTGS2 protein (PMID 39954839)
- Deferoxamine inhibits the reaction [[Antimony Potassium Tartrate results in increased abundance of Antimony] which results in increased expression of PTGS2 protein] (PMID 39954839)
- ferrostatin-1 inhibits the reaction [[Antimony Potassium Tartrate results in increased abundance of Antimony] which results in increased expression of PTGS2 protein] (PMID 39954839)
- [Antimony Potassium Tartrate results in increased abundance of antimonite] which results in increased expression of SERPINE1 mRNA (PMID 32076005)
- [Antimony Potassium Tartrate results in increased abundance of antimonite] which results in increased expression of SLC2A3 mRNA (PMID 32076005)
- [Antimony Potassium Tartrate results in increased abundance of antimonite] which results in increased expression of SOD1 mRNA (PMID 32076005)
- [Antimony Potassium Tartrate results in increased abundance of antimonite] which results in increased expression of SQSTM1 mRNA (PMID 32076005)
- [Antimony Potassium Tartrate results in increased abundance of antimonite] which results in increased expression of STAT1 mRNA (PMID 32076005)
- [Antimony Potassium Tartrate results in increased abundance of antimonite] which results in decreased expression of SULT1C3 mRNA (PMID 32076005)
- [Antimony Potassium Tartrate results in increased abundance of antimonite] which results in decreased expression of SULT1E1 mRNA (PMID 32076005)
- [Antimony Potassium Tartrate results in increased abundance of antimonite] which results in decreased expression of SULT2B1 mRNA (PMID 32076005)
- [Antimony Potassium Tartrate results in increased abundance of antimonite] which results in decreased expression of TGM1 mRNA (PMID 32076005)
- [Antimony Potassium Tartrate results in increased abundance of antimonite] which results in decreased expression of TP63 mRNA (PMID 32076005)
- [Antimony Potassium Tartrate results in increased abundance of antimonite] which results in decreased expression of TSC22D3 mRNA (PMID 32076005)
- [Antimony Potassium Tartrate results in increased abundance of antimonite] which results in increased expression of TXN mRNA (PMID 32076005)
- [Antimony Potassium Tartrate results in increased abundance of antimonite] which results in increased expression of TXNRD1 mRNA (PMID 32076005)
- [Antimony Potassium Tartrate results in increased abundance of antimonite] which results in increased expression of UGT1A6 mRNA (PMID 32076005)

Effects on cell and tissue processes:
- [Antimony Potassium Tartrate results in increased abundance of Antimony] which results in increased apoptotic process, in PC12 Cells (PMID 39954839)
- Deferoxamine inhibits the reaction [[Antimony Potassium Tartrate results in increased abundance of Antimony] which results in increased apoptotic process], in PC12 Cells (PMID 39954839)
- ferrostatin-1 inhibits the reaction [[Antimony Potassium Tartrate results in increased abundance of Antimony] which results in increased apoptotic process], in PC12 Cells (PMID 39954839)
- [Antimony Potassium Tartrate results in increased abundance of Antimony] which affects cellular iron ion homeostasis, in PC12 Cells (PMID 39954839)
- [[Antimony Potassium Tartrate results in increased abundance of Antimony] which affects cellular iron ion homeostasis] which results in increased abundance of Iron, in PC12 Cells (PMID 39954839)
- BECN1 protein affects the reaction [[[Antimony Potassium Tartrate results in increased abundance of Antimony] which affects cellular iron ion homeostasis] which results in increased abundance of Iron], in PC12 Cells (PMID 39954839)
- Deferoxamine inhibits the reaction [[[Antimony Potassium Tartrate results in increased abundance of Antimony] which affects cellular iron ion homeostasis] which results in increased abundance of Iron], in PC12 Cells (PMID 39954839)
- ferrostatin-1 inhibits the reaction [[[Antimony Potassium Tartrate results in increased abundance of Antimony] which affects cellular iron ion homeostasis] which results in increased abundance of Iron], in PC12 Cells (PMID 39954839)
- FTH1 protein inhibits the reaction [[[Antimony Potassium Tartrate results in increased abundance of Antimony] which affects cellular iron ion homeostasis] which results in increased abundance of Iron], in PC12 Cells (PMID 39954839)
- [Antimony Potassium Tartrate results in increased abundance of Antimony] which results in decreased cellular metabolic process, in PC12 Cells (PMID 39954839)
- Deferoxamine inhibits the reaction [[Antimony Potassium Tartrate results in increased abundance of Antimony] which results in decreased cellular metabolic process], in PC12 Cells (PMID 39954839)
- ferrostatin-1 inhibits the reaction [[Antimony Potassium Tartrate results in increased abundance of Antimony] which results in decreased cellular metabolic process], in PC12 Cells (PMID 39954839)
- [Antimony Potassium Tartrate results in increased abundance of Antimony] which affects glutathione metabolic process, in PC12 Cells (PMID 39954839)
- [[Antimony Potassium Tartrate results in increased abundance of Antimony] which affects glutathione metabolic process] which results in decreased abundance of Glutathione, in PC12 Cells (PMID 39954839)
- ferrostatin-1 inhibits the reaction [[[Antimony Potassium Tartrate results in increased abundance of Antimony] which affects glutathione metabolic process] which results in decreased abundance of Glutathione], in PC12 Cells (PMID 39954839)
- [Antimony Potassium Tartrate results in increased abundance of Antimony] which results in increased lipid oxidation, in PC12 Cells (PMID 39954839)
- [[Antimony Potassium Tartrate results in increased abundance of Antimony] which results in increased lipid oxidation] which results in increased abundance of Malondialdehyde, in PC12 Cells (PMID 39954839)
- Deferoxamine inhibits the reaction [[Antimony Potassium Tartrate results in increased abundance of Antimony] which results in increased lipid oxidation], in PC12 Cells (PMID 39954839)
- ferrostatin-1 inhibits the reaction [[Antimony Potassium Tartrate results in increased abundance of Antimony] which results in increased lipid oxidation], in PC12 Cells (PMID 39954839)
- ferrostatin-1 inhibits the reaction [[[Antimony Potassium Tartrate results in increased abundance of Antimony] which results in increased lipid oxidation] which results in increased abundance of Malondialdehyde], in PC12 Cells (PMID 39954839)
- FTH1 protein inhibits the reaction [[Antimony Potassium Tartrate results in increased abundance of Antimony] which results in increased lipid oxidation], in PC12 Cells (PMID 39954839)
- Antimony Potassium Tartrate results in increased positive regulation of cell migration, in Prostate, Epithelial Cells, Cell Line, Tumor (PMID 29462692)
- Antimony Potassium Tartrate results in increased positive regulation of cell population proliferation, in Prostate, Epithelial Cells, Cell Line, Tumor (PMID 29462692)
- Antimony Potassium Tartrate results in decreased positive regulation of keratinocyte differentiation, in Epidermis, Keratinocytes, Cell Line (PMID 28713220)
- Antimony Potassium Tartrate results in increased positive regulation of keratinocyte proliferation, in Epidermis, Keratinocytes, Cell Line (PMID 28713220)
- [Antimony Potassium Tartrate results in increased abundance of Antimony] which affects regulation of mitochondrial membrane potential, in PC12 Cells, Mitochondria (PMID 39954839)
- Deferoxamine inhibits the reaction [[Antimony Potassium Tartrate results in increased abundance of Antimony] which affects regulation of mitochondrial membrane potential], in PC12 Cells, Mitochondria (PMID 39954839)
- ferrostatin-1 inhibits the reaction [[Antimony Potassium Tartrate results in increased abundance of Antimony] which affects regulation of mitochondrial membrane potential], in PC12 Cells, Mitochondria (PMID 39954839)
- [Antimony Potassium Tartrate results in increased abundance of Antimony] which results in decreased superoxide dismutase activity, in PC12 Cells (PMID 39954839)
- ferrostatin-1 inhibits the reaction [[Antimony Potassium Tartrate results in increased abundance of Antimony] which results in decreased superoxide dismutase activity], in PC12 Cells (PMID 39954839)
